Binding of Alpha 1-Adrenergics to Agonists Leading to Depression
Adverse outcome pathway 604, AOP-Wiki

Events in order:
1. Molecular initiating event: Agonism binding, α1-Adrenoreceptor [molecular level]
2. Key event: Increased cortisol [cellular level]
3. Key event: Reduced levels of BDNF [molecular level]
4. Key event: Decreased, neuroplasticity [molecular level]
5. Adverse outcome: Increased, depression [individual level]

Causal links:
- Agonism binding, α1-Adrenoreceptor -> Increased cortisol (adjacent, evidence high, quantitative understanding moderate)
- Increased cortisol -> Reduced levels of BDNF (adjacent, evidence high, quantitative understanding high)
- Reduced levels of BDNF -> Decreased, neuroplasticity (adjacent, evidence high, quantitative understanding high)
- Decreased, neuroplasticity -> Increased, depression (adjacent, evidence high, quantitative understanding high)

Taxa (evidence): human (high), rat (high), mouse (high)
Life stages: All life stages (high)
Sex: Unspecific (high)

Regulatory relevance (Increased, depression):
The increase in depression is associated with high suicide rates and a significant socioeconomic impact.

Known modulating factors:
Modulating Factor (MF) | Influence or Outcome | KER(s) involved
| |